4 reactions in ModelSEED biochemistry, ordered through shared intermediates.

1. rxn20901 | RXN-10427.c | O2 + 3,4-dichlorobenzoate + Donor-H2 <=> Acceptor + 3,4-dichlorobenzoate-cis-4,5-diol | EC 1.14.12.-
2. rxn20902 | RXN-10428.c | 3,4-dichlorobenzoate-cis-4,5-diol <=> H+ + Cl- + 5-chloro-3,4-dihydroxybenzoate
3. rxn20899 | RXN-10425.c | O2 + 5-chloro-3,4-dihydroxybenzoate => H+ + 6-chloro-2-hydroxy-4-carboxymuconate-6-semialdehyde | EC 1.13.11.8
4. rxn20900 | RXN-10426.c | 6-chloro-2-hydroxy-4-carboxymuconate-6-semialdehyde <=> H+ + Cl- + 2-Pyrone-4,6-dicarboxylate

These steps belong to the MetaCyc pathway 3,4-dichlorobenzoate degradation.
Classes: Chlorobenzoate Degradation; Chloroaromatic Compound Degradation; Chlorinated Compound Degradation; Aromatic Compound Degradation; Degradation/Utilization/Assimilation